PHOSPHO1 (Homo sapiens): relations recorded in KEGG
The pairs below are inferred automatically from reactions and complexes. Any citations are for those, not for the pair itself.

PHOSPHO1 catalyses a step that follows the step catalysed by ENPP6.
PHOSPHO1 catalyses a step that precedes the step catalysed by CHDH [PMID 15175005, 23906661].